Pathway: D-alanine degradation
Organism: Burkholderia multivorans (strain ATCC 17616 / 249)

Class: Amino-acid degradation

Sub-pathway: NH(3) and pyruvate from D-alanine
Step 1 of 1: D-amino acid dehydrogenase, gene dadA (Bmul_2240), UniProt A9ADT7, EC 1.4.99.-
  a D-alpha-amino acid + A + H2O = a 2-oxocarboxylate + AH2 + NH4(+) [RHEA:18125]
  Cofactors: FAD
  Function: Oxidative deamination of D-amino acids.
